Reaction: adenosine 3',5'-bisphosphate + (Z)-glucobrassicin + H(+) = 3'-phosphoadenylyl sulfate + (Z)-indolylmethyl desulfoglucosinolate
Mass and charge balanced.

The same reaction in each source database:
- MetaCyc: 3'-phosphoadenylyl-sulfate + desulfoglucobrassicin => adenosine 3',5'-bisphosphate + glucobrassicin + H+
- Rhea: (Z)-indolylmethyl desulfoglucosinolate + 3'-phosphoadenylyl sulfate = (Z)-glucobrassicin + adenosine 3',5'-bisphosphate + H(+)
- ModelSEED: 3-phosphoadenylylsulfate + Indolylmethyl-desulfoglucosinolate = Adenosine 3-5-bisphosphate + H+ + Glucobrassicin

Names: R08167; aromatic desulfoglucosinolate sulfotransferase
EC numbers: 2.8.2.-; 2.8.2.24 (aromatic desulfoglucosinolate sulfotransferase)
Source identifiers: MetaCyc RXN-1443, Rhea 52736, ModelSEED rxn11704
MetaNetX MNXR118682
